Organism: Homo sapiens
Location: Membrane; Multi-pass membrane protein (Probable)
General function: Involved in neurotransmitter:sodium symporter activity
Specific function: Transporter that mediates epithelial resorption of neutral amino acids across the apical membrane of epithelial cells in the kidney and intestine. It appears that leucine is the preferred substrate, but all large neutral non-aromatic L-amino acids bind to this transporter. Uptake of leucine is sodium-dependent. In contrast to other members of the neurotransmitter transporter family, does not appear to be chloride-dependent (By similarity).
Domains: SNF (PF00209)

## Associated metabolites
Chloride ion; Sodium

## Pathways
Mineral absorption (map04978); Protein digestion and absorption (map04974)

## Gene Ontology
Biological process: amino acid transport; transmembrane transport; response to nutrient
Cellular component: integral to plasma membrane; plasma membrane
Component: cell part; membrane; membrane part; intrinsic to membrane; integral to membrane; integral to plasma membrane
Function: transporter activity; neurotransmitter:sodium symporter activity; neurotransmitter transporter activity; transmembrane transporter activity
Molecular function: neurotransmitter:sodium symporter activity; neutral amino acid transmembrane transporter activity
Process: neurotransmitter transport; transport; establishment of localization

## References
PMID 14702039, PMID 15286787, PMID 15286788

Protein: Sodium-dependent neutral amino acid transporter B(0)AT1 (gene SLC6A19, UniProt Q695T7, HMDBP08226, locus 5p15.33); also called Solute carrier family 6 member 19, System B(0) neutral amino acid transporter AT1